Organism: Haemophilus influenzae (strain ATCC 51907 / DSM 11121 / KW20 / Rd)

Sub-pathway: L-cysteine from L-serine
Step 1 of 2: Serine acetyltransferase, gene cysE (HI_0606), UniProt P43886, EC 2.3.1.30
  L-serine + acetyl-CoA = O-acetyl-L-serine + CoA [RHEA:24560]
  Location: Cytoplasm
Step 2 of 2: Cysteine synthase, gene cysK (HI_1103), UniProt P45040, EC 2.5.1.47
  O-acetyl-L-serine + hydrogen sulfide = L-cysteine + acetate [RHEA:14829]
  Cofactors: pyridoxal 5'-phosphate

Pathway: L-cysteine biosynthesis (amino-acid biosynthesis) in Haemophilus influenzae (strain ATCC 51907 / DSM 11121 / KW20 / Rd).
